Oseltamivir
KEGG drug group DG00665

Class
Antiviral
DG03029  Anti-influenza virus agent
DG02842  Neuraminidase inhibitor

Members
D08306  Oseltamivir (INN)
D00900  Oseltamivir phosphate (JAN/USP)  <JP/US>

Comment
ATC code: J05AH02
